Text mining of the figure suggests these Homo sapiens genes: CXCR4, MSC, RUNX2

Caption: The effects of the HIF pathway on mesenchymal stem cells (MSCs). HIF-1α increases the proliferation of MSCs through the enhancement of TWIST expression, which downregulates the E2A-p21 pathway. The HIF pathway promotes the SDF-1α - and VEGF-dependent migration of MSCs by increasing the expression of the chemokine receptors CXCR4 and VEGFR1. HIFs inhibit the osteogenic and adipogenic differentiation of MSCs by decreasing the expression of RUNX2 and PPAR-γ2. HIFs enable MSCs to survive by activating G6PT to increase their metabolic flexibility. In summary, HIFs promote the proliferation, migration, and survival of MSCs but inhibit the osteogenic and adipogenic differentiation of MSCs.
Paper: The Hypoxia-Inducible Factor Pathway, Prolyl Hydroxylase Domain Protein Inhibitors, and Their Roles in Bone Repair and Regeneration. Lihong Fan, et al. Biomed Res Int. 2014;2014:239356. PMC4034436, F1
Pathway figure: Effects of the HIF pathway on mesenchymal stem cells (MSCs)
